Protein lipoylation via endogenous pathway in Corynebacterium urealyticum (strain ATCC 43042 / DSM 7109)

Class: Protein modification

Sub-pathway: protein N(6)-(lipoyl)lysine from octanoyl-[acyl-carrier-protein]
Step 2 of 2: Lipoyl synthase, gene lipA (cu1249), UniProt B1VHG8, EC 2.8.1.8
  [[Fe-S] cluster scaffold protein carrying a second [4Fe-4S](2+) cluster] + N(6)-octanoyl-L-lysyl-[protein] + 2 oxidized [2Fe-2S]-[ferredoxin] + 2 S-adenosyl-L-methionine + 4 H(+) = [[Fe-S] cluster scaffold protein] + N(6)-[(R)-dihydrolipoyl]-L-lysyl-[protein] + 4 Fe(3+) + 2 hydrogen sulfide + 2 5'-deoxyadenosine + 2 L-methionine + 2 reduced [2Fe-2S]-[ferredoxin] [RHEA:16585]
  Cofactors: [4Fe-4S] cluster
  Location: Cytoplasm
  Evidence for the pathway: by sequence model
